# uncharacterized protein
KEGG ortholog K09147
